MNXR169335: reaction in the MetaNetX namespace

Reaction: reduced [NADPH--hemoprotein reductase] + 1,4-cineole + O2 = oxidized [NADPH--hemoprotein reductase] + 2-exo-hydroxy-1,4-cineole + H2O
Not balanced or not checked.
Compounds:
- reduced [NADPH--hemoprotein reductase] (MNXM1090405; rheaG:11964)
- 1,4-cineole (MNXM734070; chebi:80788), C10H18O, charge 0, SMILES CC(C)C12CCC(C)(CC1)O2
- O2 (MNXM735438; chebi:15379), O2, charge 0, SMILES O=O
- oxidized [NADPH--hemoprotein reductase] (MNXM1090406; rheaG:11965)
- 2-exo-hydroxy-1,4-cineole (MNXM163146; chebi:90956), C10H18O2, charge 0, SMILES CC(C)[C@@]12CC[C@@](C)(O1)[C@@H](O)C2
- H2O (WATER; mnx:WATER), H2O, charge 0, SMILES [H]O[H]

The same reaction in each source database:
- Rhea 49160: 1,4-cineole + reduced [NADPH--hemoprotein reductase] + O2 = 2-exo-hydroxy-1,4-cineole + oxidized [NADPH--hemoprotein reductase] + H2O + H(+)
